Curated chemical-gene interactions, Comparative Toxicogenomics Database (part 8 of 8)
Organism: Homo sapiens

- [Sodium Chloride co-treated with the compound] results in decreased expression of and affects the localization of STAT1 protein (PMID 38598786)
- [Sodium Chloride co-treated with the compound] results in decreased expression of and affects the localization of STAT3 protein (PMID 38598786)
- [Sodium Chloride co-treated with the compound] results in increased expression of STAT3 protein (PMID 38598786)
- [Sodium Chloride co-treated with the compound] results in increased expression of and affects the localization of STAU1 protein (PMID 38598786)
- [the compound co-treated with Furaldehyde] results in increased expression of and affects the localization of STIM1 protein (PMID 38598786)
- [Sodium Chloride co-treated with the compound] results in decreased expression of STIM1 protein (PMID 38598786)
- [the compound co-treated with Furaldehyde] results in decreased expression of and affects the localization of STIP1 protein (PMID 38598786)
- [Sodium Chloride co-treated with the compound] results in decreased expression of and affects the localization of STIP1 protein (PMID 38598786)
- [Sodium Chloride co-treated with the compound] results in decreased expression of STIP1 protein (PMID 38598786)
- [Sodium Chloride co-treated with the compound] results in decreased expression of STMN1 protein (PMID 38598786)
- [Sodium Chloride co-treated with the compound] results in increased expression of and affects the localization of STMN1 protein (PMID 38598786)
- [the compound co-treated with Furaldehyde] results in increased expression of and affects the localization of STOML2 protein (PMID 38598786)
- [Sodium Chloride co-treated with the compound] results in increased expression of and affects the localization of STX12 protein (PMID 38598786)
- [Sodium Chloride co-treated with the compound] results in increased expression of and affects the localization of STX4 protein (PMID 38598786)
- [Sodium Chloride co-treated with the compound] results in increased expression of and affects the localization of STXBP2 protein (PMID 38598786)
- [Sodium Chloride co-treated with the compound] results in increased expression of and affects the localization of STXBP5 protein (PMID 38598786)
- [Sodium Chloride co-treated with the compound] results in decreased expression of SUB1 protein (PMID 38598786)
- [Sodium Chloride co-treated with the compound] results in increased expression of SUCLG1 protein (PMID 38598786)
- [Sodium Chloride co-treated with the compound] results in increased expression of SUCLG2 protein (PMID 38598786)
- [the compound co-treated with Furaldehyde] results in decreased expression of and affects the localization of SULT2B1 protein (PMID 38598786)
- [Sodium Chloride co-treated with the compound] results in decreased expression of and affects the localization of SULT2B1 protein (PMID 38598786)
- [the compound co-treated with Furaldehyde] results in decreased expression of and affects the localization of SUMO2 protein (PMID 38598786)
- [Sodium Chloride co-treated with the compound] results in decreased expression of and affects the localization of SUMO2 protein (PMID 38598786)
- [Sodium Chloride co-treated with the compound] results in decreased expression of SUMO2 protein (PMID 38598786)
- [Sodium Chloride co-treated with the compound] results in decreased expression of and affects the localization of SVIL protein (PMID 38598786)
- [Sodium Chloride co-treated with the compound] results in increased expression of SVIL protein (PMID 38598786)
- [Sodium Chloride co-treated with the compound] results in increased expression of and affects the localization of SYNCRIP protein (PMID 38598786)
- [Furaldehyde co-treated with the compound] results in increased expression of SYPL1 protein (PMID 38598786)
- [Sodium Chloride co-treated with the compound] results in increased expression of and affects the localization of SYPL1 protein (PMID 38598786)
- [Sodium Chloride co-treated with the compound] results in increased expression of and affects the localization of TACSTD2 protein (PMID 38598786)
- [Furaldehyde co-treated with the compound] results in increased expression of TAF15 protein (PMID 38598786)
- [Sodium Chloride co-treated with the compound] results in decreased expression of TAF15 protein (PMID 38598786)
- [Sodium Chloride co-treated with the compound] results in increased expression of and affects the localization of TAF15 protein (PMID 38598786)
- [the compound co-treated with Furaldehyde] results in increased expression of and affects the localization of TAGLN protein (PMID 38598786)
- [Sodium Chloride co-treated with the compound] results in decreased expression of TAGLN protein (PMID 38598786)
- [Sodium Chloride co-treated with the compound] results in increased expression of and affects the localization of TAGLN protein (PMID 38598786)
- [Sodium Chloride co-treated with the compound] results in decreased expression of TAGLN2 protein (PMID 38598786)
- [Sodium Chloride co-treated with the compound] results in decreased expression of TALDO1 protein (PMID 38598786)
- [the compound co-treated with Furaldehyde] results in increased expression of and affects the localization of TARS1 protein (PMID 38598786)
- [Sodium Chloride co-treated with the compound] results in decreased expression of and affects the localization of TARS1 protein (PMID 38598786)
- [Sodium Chloride co-treated with the compound] results in decreased expression of TAX1BP3 protein (PMID 38598786)
- [Sodium Chloride co-treated with the compound] results in increased expression of and affects the localization of TAX1BP3 protein (PMID 38598786)
- [Sodium Chloride co-treated with the compound] results in decreased expression of and affects the localization of TCP1 protein (PMID 38598786)
- [Sodium Chloride co-treated with the compound] results in decreased expression of TFG protein (PMID 38598786)
- [Sodium Chloride co-treated with the compound] results in increased expression of and affects the localization of TFG protein (PMID 38598786)
- [the compound co-treated with Furaldehyde] results in decreased expression of and affects the localization of TGM1 protein (PMID 38598786)
- [Sodium Chloride co-treated with the compound] results in increased expression of and affects the localization of TGM1 protein (PMID 38598786)
- [the compound co-treated with Furaldehyde] results in increased expression of and affects the localization of THRAP3 protein (PMID 38598786)
- [Sodium Chloride co-treated with the compound] results in decreased expression of THRAP3 protein (PMID 38598786)
- [Sodium Chloride co-treated with the compound] results in increased expression of and affects the localization of THRAP3 protein (PMID 38598786)
- [Sodium Chloride co-treated with the compound] results in increased expression of and affects the localization of TIAL1 protein (PMID 38598786)
- [Furaldehyde co-treated with the compound] results in decreased expression of TJP2 protein (PMID 38598786)
- [the compound co-treated with Furaldehyde] results in decreased expression of and affects the localization of TJP2 protein (PMID 38598786)
- [Sodium Chloride co-treated with the compound] results in decreased expression of TJP2 protein (PMID 38598786)
- [Sodium Chloride co-treated with the compound] results in decreased expression of and affects the localization of TKT protein (PMID 38598786)
- [Sodium Chloride co-treated with the compound] results in decreased expression of TKT protein (PMID 38598786)
- [Furaldehyde co-treated with the compound] results in decreased expression of TLN1 protein (PMID 38598786)
- [Sodium Chloride co-treated with the compound] results in decreased expression of TLN1 protein (PMID 38598786)
- [Sodium Chloride co-treated with the compound] results in increased expression of and affects the localization of TLN1 protein (PMID 38598786)
- [Sodium Chloride co-treated with the compound] results in decreased expression of TMOD3 protein (PMID 38598786)
- [Sodium Chloride co-treated with the compound] results in increased expression of and affects the localization of TMOD3 protein (PMID 38598786)
- [Sodium Chloride co-treated with the compound] results in decreased expression of TMPO protein (PMID 38598786)
- [Furaldehyde co-treated with the compound] results in decreased expression of TMSB4X protein (PMID 38598786)
- [Sodium Chloride co-treated with the compound] results in decreased expression of TMSB4X protein (PMID 38598786)
- [Sodium Chloride co-treated with the compound] results in increased expression of and affects the localization of TMSB4X protein (PMID 38598786)
- [the compound co-treated with Furaldehyde] results in decreased expression of and affects the localization of TNKS1BP1 protein (PMID 38598786)
- [Sodium Chloride co-treated with the compound] results in decreased expression of and affects the localization of TNKS1BP1 protein (PMID 38598786)
- [the compound co-treated with Furaldehyde] results in decreased expression of and affects the localization of TNS4 protein (PMID 38598786)
- [Sodium Chloride co-treated with the compound] results in increased expression of and affects the localization of TNS4 protein (PMID 38598786)
- [Furaldehyde co-treated with the compound] results in increased expression of TOLLIP protein (PMID 38598786)
- [Sodium Chloride co-treated with the compound] results in increased expression of and affects the localization of TOLLIP protein (PMID 38598786)
- [the compound co-treated with Furaldehyde] results in decreased expression of and affects the localization of TOM1 protein (PMID 38598786)
- [the compound co-treated with Furaldehyde] results in decreased expression of and affects the localization of TOM1L2 protein (PMID 38598786)
- [Sodium Chloride co-treated with the compound] results in decreased expression of and affects the localization of TOP1 protein (PMID 38598786)
- [Sodium Chloride co-treated with the compound] results in decreased expression of TP53I3 protein (PMID 38598786)
- [Sodium Chloride co-treated with the compound] results in increased expression of and affects the localization of TPD52L2 protein (PMID 38598786)
- [the compound co-treated with Furaldehyde] results in increased expression of and affects the localization of TPI1 protein (PMID 38598786)
- [Sodium Chloride co-treated with the compound] results in decreased expression of and affects the localization of TPI1 protein (PMID 38598786)
- [Sodium Chloride co-treated with the compound] results in decreased expression of TPI1 protein (PMID 38598786)
- [the compound co-treated with Furaldehyde] results in decreased expression of and affects the localization of TPM3 protein (PMID 38598786)
- [Sodium Chloride co-treated with the compound] results in decreased expression of TPM3 protein (PMID 38598786)
- [Sodium Chloride co-treated with the compound] results in increased expression of and affects the localization of TPM3 protein (PMID 38598786)
- [Furaldehyde co-treated with the compound] results in decreased expression of TPP2 protein (PMID 38598786)
- [the compound co-treated with Furaldehyde] results in increased expression of and affects the localization of TPP2 protein (PMID 38598786)
- [Sodium Chloride co-treated with the compound] results in decreased expression of TPP2 protein (PMID 38598786)
- [Sodium Chloride co-treated with the compound] results in increased expression of and affects the localization of TPR protein (PMID 38598786)
- [Sodium Chloride co-treated with the compound] results in decreased expression of and affects the localization of TPT1P8 protein (PMID 38598786)
- [Sodium Chloride co-treated with the compound] results in decreased expression of TPT1P8 protein (PMID 38598786)
- [Sodium Chloride co-treated with the compound] results in increased expression of and affects the localization of TRA2B protein (PMID 38598786)
- [Sodium Chloride co-treated with the compound] results in decreased expression of and affects the localization of TRIM28 protein (PMID 38598786)
- [Sodium Chloride co-treated with the compound] results in increased expression of TRIM28 protein (PMID 38598786)
- [Sodium Chloride co-treated with the compound] results in decreased expression of TRIM29 protein (PMID 38598786)
- [the compound co-treated with Furaldehyde] results in decreased expression of and affects the localization of TRIP6 protein (PMID 38598786)
- [Sodium Chloride co-treated with the compound] results in increased expression of and affects the localization of TRIP6 protein (PMID 38598786)
- [Sodium Chloride co-treated with the compound] results in increased expression of and affects the localization of TRPM4 protein (PMID 38598786)
- [Sodium Chloride co-treated with the compound] results in increased expression of and affects the localization of TSC22D2 protein (PMID 38598786)
- [Sodium Chloride co-treated with the compound] results in increased expression of TSC22D2 protein (PMID 38598786)
- [Sodium Chloride co-treated with the compound] results in increased expression of and affects the localization of TSG101 protein (PMID 38598786)
- [Sodium Chloride co-treated with the compound] results in decreased expression of and affects the localization of TTLL12 protein (PMID 38598786)
- [Sodium Chloride co-treated with the compound] results in increased expression of TTLL12 protein (PMID 38598786)
- [Sodium Chloride co-treated with the compound] results in decreased expression of and affects the localization of TUBA4A protein (PMID 38598786)
- [Sodium Chloride co-treated with the compound] results in decreased expression of and affects the localization of TUBB protein (PMID 38598786)
- [Sodium Chloride co-treated with the compound] results in increased expression of TUBB protein (PMID 38598786)
- [Sodium Chloride co-treated with the compound] results in decreased expression of and affects the localization of TUFM protein (PMID 38598786)
- [Sodium Chloride co-treated with the compound] results in increased expression of TUFM protein (PMID 38598786)
- [the compound co-treated with Furaldehyde] results in increased expression of and affects the localization of TWF1 protein (PMID 38598786)
- [Sodium Chloride co-treated with the compound] results in decreased expression of TWF1 protein (PMID 38598786)
- [Sodium Chloride co-treated with the compound] results in increased expression of and affects the localization of TWF1 protein (PMID 38598786)
- [Sodium Chloride co-treated with the compound] results in decreased expression of and affects the localization of TXN protein (PMID 38598786)
- [Sodium Chloride co-treated with the compound] results in decreased expression of and affects the localization of TXNDC17 protein (PMID 38598786)
- [Sodium Chloride co-treated with the compound] results in decreased expression of TXNDC17 protein (PMID 38598786)
- [Sodium Chloride co-treated with the compound] results in decreased expression of TXNDC5 protein (PMID 38598786)
- [the compound co-treated with Furaldehyde] results in increased expression of and affects the localization of TYMP protein (PMID 38598786)
- [Sodium Chloride co-treated with the compound] results in decreased expression of and affects the localization of TYMP protein (PMID 38598786)
- [Sodium Chloride co-treated with the compound] results in decreased expression of TYMP protein (PMID 38598786)
- [Sodium Chloride co-treated with the compound] results in decreased expression of U2AF2 protein (PMID 38598786)
- [Sodium Chloride co-treated with the compound] results in increased expression of and affects the localization of U2AF2 protein (PMID 38598786)
- [the compound co-treated with Furaldehyde] results in decreased expression of and affects the localization of UACA protein (PMID 38598786)
- [Sodium Chloride co-treated with the compound] results in decreased expression of and affects the localization of UACA protein (PMID 38598786)
- [the compound co-treated with Furaldehyde] results in increased expression of and affects the localization of UBA1 protein (PMID 38598786)
- [Sodium Chloride co-treated with the compound] results in decreased expression of and affects the localization of UBA1 protein (PMID 38598786)
- [Sodium Chloride co-treated with the compound] results in decreased expression of UBE2K protein (PMID 38598786)
- [Sodium Chloride co-treated with the compound] results in decreased expression of and affects the localization of UBE2L3 protein (PMID 38598786)
- [Sodium Chloride co-treated with the compound] results in decreased expression of UBE2L3 protein (PMID 38598786)
- [Sodium Chloride co-treated with the compound] results in decreased expression of UBE2N protein (PMID 38598786)
- [Sodium Chloride co-treated with the compound] results in increased expression of and affects the localization of UBQLN2 protein (PMID 38598786)
- [Sodium Chloride co-treated with the compound] results in decreased expression of and affects the localization of UBR4 protein (PMID 38598786)
- [Sodium Chloride co-treated with the compound] results in increased expression of UBR4 protein (PMID 38598786)
- [the compound co-treated with Furaldehyde] results in decreased expression of and affects the localization of UCHL3 protein (PMID 38598786)
- [Sodium Chloride co-treated with the compound] results in decreased expression of and affects the localization of UCHL3 protein (PMID 38598786)
- [the compound co-treated with Furaldehyde] results in increased expression of and affects the localization of UGP2 protein (PMID 38598786)
- [Sodium Chloride co-treated with the compound] results in decreased expression of UGP2 protein (PMID 38598786)
- [Sodium Chloride co-treated with the compound] results in increased expression of and affects the localization of UGP2 protein (PMID 38598786)
- [the compound co-treated with Furaldehyde] results in decreased expression of and affects the localization of UNC45A protein (PMID 38598786)
- [Sodium Chloride co-treated with the compound] results in decreased expression of and affects the localization of UNC45A protein (PMID 38598786)
- [Sodium Chloride co-treated with the compound] results in increased expression of UNC45A protein (PMID 38598786)
- [Sodium Chloride co-treated with the compound] results in increased expression of and affects the localization of UPF1 protein (PMID 38598786)
- [Sodium Chloride co-treated with the compound] results in decreased expression of and affects the localization of UPP1 protein (PMID 38598786)
- [Furaldehyde co-treated with the compound] results in increased expression of UQCRC2 protein (PMID 38598786)
- [Sodium Chloride co-treated with the compound] results in increased expression of UQCRC2 protein (PMID 38598786)
- [Furaldehyde co-treated with the compound] results in decreased expression of USO1 protein (PMID 38598786)
- [Sodium Chloride co-treated with the compound] results in decreased expression of USO1 protein (PMID 38598786)
- [the compound co-treated with Furaldehyde] results in decreased expression of and affects the localization of USP5 protein (PMID 38598786)
- [Sodium Chloride co-treated with the compound] results in decreased expression of and affects the localization of USP5 protein (PMID 38598786)
- [Sodium Chloride co-treated with the compound] results in increased expression of USP5 protein (PMID 38598786)
- [Furaldehyde co-treated with the compound] results in decreased expression of USP9X protein (PMID 38598786)
- [Sodium Chloride co-treated with the compound] results in increased expression of USP9X protein (PMID 38598786)
- [Sodium Chloride co-treated with the compound] results in increased expression of and affects the localization of VAMP3 protein (PMID 38598786)
- [Sodium Chloride co-treated with the compound] results in increased expression of and affects the localization of VAMP8 protein (PMID 38598786)
- [Sodium Chloride co-treated with the compound] results in increased expression of and affects the localization of VANGL1 protein (PMID 38598786)
- [the compound co-treated with Furaldehyde] results in decreased expression of and affects the localization of VAPA protein (PMID 38598786)
- [the compound co-treated with Furaldehyde] results in decreased expression of and affects the localization of VAPB protein (PMID 38598786)
- [Sodium Chloride co-treated with the compound] results in decreased expression of VAPB protein (PMID 38598786)
- [Furaldehyde co-treated with the compound] results in decreased expression of VARS1 protein (PMID 38598786)
- [Sodium Chloride co-treated with the compound] results in decreased expression of and affects the localization of VARS1 protein (PMID 38598786)
- [the compound co-treated with Furaldehyde] results in increased expression of and affects the localization of VASP protein (PMID 38598786)
- [Sodium Chloride co-treated with the compound] results in increased expression of and affects the localization of VASP protein (PMID 38598786)
- [the compound co-treated with Furaldehyde] results in increased expression of and affects the localization of VAT1 protein (PMID 38598786)
- [Sodium Chloride co-treated with the compound] results in decreased expression of VAT1 protein (PMID 38598786)
- [Sodium Chloride co-treated with the compound] results in decreased expression of VCL protein (PMID 38598786)
- [Sodium Chloride co-treated with the compound] results in increased expression of and affects the localization of VCL protein (PMID 38598786)
- [Furaldehyde co-treated with the compound] results in increased expression of VIM protein (PMID 38598786)
- [the compound co-treated with Furaldehyde] results in increased expression of and affects the localization of VIM protein (PMID 38598786)
- [Sodium Chloride co-treated with the compound] results in decreased expression of VIM protein (PMID 38598786)
- [Furaldehyde co-treated with the compound] results in decreased expression of VPS35 protein (PMID 38598786)
- [Sodium Chloride co-treated with the compound] results in decreased expression of and affects the localization of VPS35 protein (PMID 38598786)
- [the compound co-treated with Furaldehyde] results in decreased expression of and affects the localization of VPS4B protein (PMID 38598786)
- [Furaldehyde co-treated with the compound] results in decreased expression of VSNL1 protein (PMID 38598786)
- [the compound co-treated with Furaldehyde] results in decreased expression of and affects the localization of VWA5A protein (PMID 38598786)
- [Sodium Chloride co-treated with the compound] results in decreased expression of and affects the localization of VWA5A protein (PMID 38598786)
- [Furaldehyde co-treated with the compound] results in decreased expression of WARS1 protein (PMID 38598786)
- [the compound co-treated with Furaldehyde] results in increased expression of and affects the localization of WARS1 protein (PMID 38598786)
- [Furaldehyde co-treated with the compound] results in decreased expression of WDR1 protein (PMID 38598786)
- [Sodium Chloride co-treated with the compound] results in decreased expression of and affects the localization of WDR1 protein (PMID 38598786)
- [Sodium Chloride co-treated with the compound] results in increased expression of WDR1 protein (PMID 38598786)
- [Sodium Chloride co-treated with the compound] results in increased expression of and affects the localization of WDR44 protein (PMID 38598786)
- [Sodium Chloride co-treated with the compound] results in decreased expression of and affects the localization of XPO1 protein (PMID 38598786)
- [Furaldehyde co-treated with the compound] results in decreased expression of XRCC5 protein (PMID 38598786)
- [the compound co-treated with Furaldehyde] results in increased expression of and affects the localization of XRCC5 protein (PMID 38598786)
- [Sodium Chloride co-treated with the compound] results in decreased expression of and affects the localization of XRCC5 protein (PMID 38598786)
- [Furaldehyde co-treated with the compound] results in decreased expression of XRCC6 protein (PMID 38598786)
- [Sodium Chloride co-treated with the compound] results in increased expression of and affects the localization of YAP1 protein (PMID 38598786)
- [Furaldehyde co-treated with the compound] results in decreased expression of YARS1 protein (PMID 38598786)
- [Sodium Chloride co-treated with the compound] results in decreased expression of and affects the localization of YARS1 protein (PMID 38598786)
- [the compound co-treated with Furaldehyde] results in increased expression of and affects the localization of YBX3 protein (PMID 38598786)
- [Sodium Chloride co-treated with the compound] results in decreased expression of YBX3 protein (PMID 38598786)
- [Sodium Chloride co-treated with the compound] results in increased expression of and affects the localization of YBX3 protein (PMID 38598786)
- [Sodium Chloride co-treated with the compound] results in increased expression of and affects the localization of YES1 protein (PMID 38598786)
- [Sodium Chloride co-treated with the compound] results in increased expression of and affects the localization of YTHDF2 protein (PMID 38598786)
- [Sodium Chloride co-treated with the compound] results in decreased expression of YWHAE protein (PMID 38598786)
- [Sodium Chloride co-treated with the compound] results in decreased expression of and affects the localization of YWHAG protein (PMID 38598786)
- [Sodium Chloride co-treated with the compound] results in decreased expression of YWHAG protein (PMID 38598786)
- [Sodium Chloride co-treated with the compound] results in decreased expression of and affects the localization of YWHAH protein (PMID 38598786)
- [Sodium Chloride co-treated with the compound] results in decreased expression of YWHAH protein (PMID 38598786)
- [Sodium Chloride co-treated with the compound] results in decreased expression of and affects the localization of YWHAQ protein (PMID 38598786)
- [Sodium Chloride co-treated with the compound] results in decreased expression of and affects the localization of YWHAZ protein (PMID 38598786)
- [Sodium Chloride co-treated with the compound] results in decreased expression of YWHAZ protein (PMID 38598786)
- [Sodium Chloride co-treated with the compound] results in decreased expression of and affects the localization of ZC3HAV1 protein (PMID 38598786)
- [Sodium Chloride co-treated with the compound] results in increased expression of and affects the localization of ZDHHC5 protein (PMID 38598786)
- [the compound co-treated with Furaldehyde] results in decreased expression of and affects the localization of ZNF185 protein (PMID 38598786)
- [Sodium Chloride co-treated with the compound] results in decreased expression of and affects the localization of ZNF185 protein (PMID 38598786)
- [Sodium Chloride co-treated with the compound] results in increased expression of ZNF185 protein (PMID 38598786)
- [the compound co-treated with Furaldehyde] results in decreased expression of and affects the localization of ZYX protein (PMID 38598786)
- [Sodium Chloride co-treated with the compound] results in decreased expression of ZYX protein (PMID 38598786)
- [Sodium Chloride co-treated with the compound] results in increased expression of and affects the localization of ZYX protein (PMID 38598786)

Effects on cell and tissue processes:
- the compound results in increased cell death, in Keratinocytes, Cells, Cultured (PMID 38598786)
- the compound results in increased cornification, in Keratinocytes, Cells, Cultured (PMID 38598786)

Compound: pyrogallol 1,3-dimethyl ether (MeSH C010120)
